Apoptosis In The Ear (SPIKE map) (part 2 of 3)

Organism: Homo sapiens

Cell death in inner ear tissues is an important mechanism leading to hearing impairment. Studies have shown that members of several protein families such as superoxide dismutases (SODs), Bcl-2, caspases (Casp) and calpains (Calp) contribute substantially to cell death in the inner ear. Reactive oxygen species (ROS) play an important role in hair cell survival and in the induction of apoptosis. The most important line of antioxidative defence systems against ROS and particularly the superoxide anion radicals are the enzymes of the SOD family. The Bcl-2 protein family regulates the cell intrinsic apoptotic pathway. Caspases and calpains are important factors for the initiation and execution of cell death in the inner ear. Calpains are calcium-activated cysteine proteases, which in an intact cell exist in an inactive form. Calpains are involved in apoptosis because of their ability to cleave and thus activate several proteins that regulate progression of apoptosis, including caspases. Inhibitors of calpains were found to protect auditory sensory cells from hypoxia-induced cell and tissue damage. All these proteins and the interactions between them and other proteins create an intricate network, as is shown in the HEarSpike map.

67. Regulation_of_CK2_on_MAX_using_Phosphorylation (phosphorylation): NonActive_MAX => Active_MAX
   catalyst: Active_Caseine Kinase 2
68. Regulation_of_CTNNB1_on_FOXO3_using_Physical Interaction (conformational transition): NonActive_FOXO3 => Active_FOXO3
   catalyst: Active_CTNNB1
69. Regulation_of_KEAP1_on_GABPA_using_N/A: NonActive_GABPA => Active_GABPA
   inhibitor: Active_KEAP1
70. Regulation_of_GATA3_on_FGF10_using_N/A: NonActive_FGF10 => Active_FGF10
   catalyst: Active_GATA3
71. Regulation_of_SIX1_on_Developmental regulation_using_N/A: Apoptosis - one of the ways to control development => Apoptosis - one of the ways to control development
   catalyst: Active_SIX1
72. Regulation_of_BCL2L2_on_BIK_using_Physical Interaction (conformational transition): NonActive_BIK => Active_BIK
   inhibitor: Active_BCL2L2
73. Regulation_of_PARP1_on_HIF1A_using_Physical Interaction (conformational transition): NonActive_HIF1A => Active_HIF1A
   catalyst: Active_PARP1
74. Regulation_of_BAD_on_BCL2L2_using_Physical Interaction (conformational transition): NonActive_BCL2L2 => Active_BCL2L2
   inhibitor: Active_BAD
75. Regulation_of_BCL2L11_on_BCL2L2_using_Physical Interaction (conformational transition): NonActive_BCL2L2 => Active_BCL2L2
   inhibitor: Active_BCL2L11
76. Regulation_of_BID_on_BCL2L1_using_Physical Interaction (conformational transition): NonActive_BCL2L1 => Active_BCL2L1
   inhibitor: Active_BID
77. Regulation_of_BCL2_on_BAK1_using_Physical Interaction (conformational transition): NonActive_BAK1 => Active_BAK1
   inhibitor: Active_BCL2
78. Regulation_of_CCND1_on_CDK4_using_Physical Interaction (conformational transition): NonActive_CDK4 => Active_CDK4
   catalyst: Active_CCND1
79. Regulation_of_CASP3_on_CASP8_using_Proteolytic Processing (degradation): NonActive_CASP8 => Active_CASP8
   catalyst: Active_CASP3
80. Regulation_of_BCL2L11_on_BAK1_using_Physical Interaction (conformational transition): NonActive_BAK1 => Active_BAK1
   catalyst: Active_BCL2L11
81. Regulation_of_BCL2L1_on_BAK1_using_Physical Interaction (conformational transition): NonActive_BAK1 => Active_BAK1
   inhibitor: Active_BCL2L1
82. Regulation_of_CRADD_on_CASP2_using_Physical Interaction (conformational transition): NonActive_CASP2 => Active_CASP2
   catalyst: Active_CRADD
83. Regulation_of_CDKN2A_on_BCL2L1_using_Physical Interaction (conformational transition): NonActive_BCL2L1 => Active_BCL2L1
   inhibitor: Active_CDKN2A
84. Regulation_of_CASP8_on_CASP6_using_Other: NonActive_CASP6 => Active_CASP6
   catalyst: Active_CASP8
85. Regulation_of_HRK_on_BCL2L1_using_Physical Interaction (conformational transition): NonActive_BCL2L1 => Active_BCL2L1
   inhibitor: Active_HRK
86. Regulation_of_HRK_on_BCL2_using_Physical Interaction (conformational transition): NonActive_BCL2 => Active_BCL2
   inhibitor: Active_HRK
87. Regulation_of_CAK_on_CycE-Cdk2_using_Other: NonActive_Cyclin E - CDK2 => Active_Cyclin E - CDK2
   catalyst: Active_Cdk activating kinase [nucleoplasm]
88. Regulation_of_MAP2K1_on_MAPK3_using_Phosphorylation (phosphorylation): NonActive_MAPK3 => Active_MAPK3
   catalyst: Active_MAP2K1
89. Regulation_of_CASP3_on_XIAP_using_Protein Degradation (degradation): NonActive_XIAP => Active_XIAP
   inhibitor: Active_CASP3
90. Regulation_of_ENDOG_on_DNA fragmentation_using_Other: DNA fragmentation => DNA fragmentation
   catalyst: Active_ENDOG
91. Regulation_of_WNT1_on_DLX5_using_Other: NonActive_DLX5 => Active_DLX5
   catalyst: Active_WNT1
92. Regulation_of_TP53_on_CK2_using_Physical Interaction (conformational transition): NonActive_Caseine Kinase 2 => Active_Caseine Kinase 2
   inhibitor: Active_TP53
93. Regulation_of_CTNNB1_on_cytosk. stability_using_Other: cytosk. stability => cytosk. stability
   catalyst: Active_CTNNB1
94. Regulation_of_WNT1_on_PAX2_using_Other: NonActive_PAX2 => Active_PAX2
   catalyst: Active_WNT1
95. Regulation_of_WNT1_on_PAX8_using_Other: NonActive_PAX8 => Active_PAX8
   catalyst: Active_WNT1
96. Regulation_of_NOTCH1_on_NOTCH1_using_Other: NonActive_NOTCH1 => Active_NOTCH1
   catalyst: Active_NOTCH1
97. Regulation_of_CASP9_on_CASP3_using_Proteolytic Processing (degradation): NonActive_CASP3 => Active_CASP3
   catalyst: Active_CASP9
98. Regulation_of_BID_on_BAX_using_Physical Interaction (conformational transition): NonActive_BAX => Active_BAX
   catalyst: Active_BID
99. Regulation_of_WNT1_on_SOX9_using_Other: NonActive_SOX9 => Active_SOX9
   catalyst: Active_WNT1
100. Regulation_of_CASP8_on_CASP3_using_Proteolytic Processing (degradation): NonActive_CASP3 => Active_CASP3
   catalyst: Active_CASP8
101. Regulation_of_SMAD2_on_TCF-BETA CATENIN_using_Physical Interaction (conformational transition): NonActive_TCF-BETA CATENIN => Active_TCF-BETA CATENIN
   catalyst: Active_SMAD2
102. Regulation_of_TCF-BETA CATENIN_on_SMAD2_using_Physical Interaction (conformational transition): NonActive_SMAD2 => Active_SMAD2
   catalyst: Active_TCF-BETA CATENIN
103. Regulation_of_CASP8_on_CASP7_using_Other: NonActive_CASP7 => Active_CASP7
   catalyst: Active_CASP8
104. Regulation_of_CASP8_on_BID_using_Proteolytic Processing (degradation): NonActive_BID => Active_BID
   catalyst: Active_CASP8
105. Regulation_of_SIX1_on_BMP4_using_N/A: NonActive_BMP4 => Active_BMP4
   catalyst: Active_SIX1
106. Regulation_of_SIX1_on_FGF10_using_Dephosphorylation (dephosphorylation): NonActive_FGF10 => Active_FGF10
   catalyst: Active_SIX1
107. Regulation_of_SIX1_on_FGF3_using_Other: NonActive_FGF3 => Active_FGF3
   catalyst: Active_SIX1
108. Regulation_of_BMF_on_BCL2L2_using_Physical Interaction (conformational transition): NonActive_BCL2L2 => Active_BCL2L2
   inhibitor: Active_BMF
109. Regulation_of_MAPK3_on_HIF1A_using_Phosphorylation (phosphorylation): NonActive_HIF1A => Active_HIF1A
   catalyst: Active_MAPK3
110. Regulation_of_CASP9_on_CASP7_using_Proteolytic Processing (degradation): NonActive_CASP7 => Active_CASP7
   catalyst: Active_CASP9
111. Regulation_of_SIX1_on_HMX3_using_Dephosphorylation (dephosphorylation): NonActive_HMX3 => Active_HMX3
   catalyst: Active_SIX1
112. Regulation_of_MAPK1_on_HIF1A_using_Phosphorylation (phosphorylation): NonActive_HIF1A => Active_HIF1A
   catalyst: Active_MAPK1
113. Regulation_of_SIX1_on_GATA3_using_Dephosphorylation (dephosphorylation): NonActive_GATA3 => Active_GATA3
   catalyst: Active_SIX1
114. Regulation_of_KEAP1_on_NFE2L2_using_Physical Interaction (conformational transition): NonActive_NFE2L2 => Active_NFE2L2
   inhibitor: Active_KEAP1
115. Regulation_of_CASP3_on_PARP1_using_Proteolytic Processing (degradation): NonActive_PARP1 => Active_PARP1
   inhibitor: Active_CASP3
116. Regulation_of_BAD_on_BCL2L1_using_Physical Interaction (conformational transition): NonActive_BCL2L1 => Active_BCL2L1
   inhibitor: Active_BAD
117. Regulation_of_APC_on_CTNNB1_using_Physical Interaction (conformational transition): NonActive_CTNNB1 => Active_CTNNB1
   inhibitor: Active_APC
118. Regulation_of_APC_on_TCF-BETA CATENIN_using_Physical Interaction (conformational transition): NonActive_TCF-BETA CATENIN => Active_TCF-BETA CATENIN
   inhibitor: Active_APC
119. Regulation_of_VDR_on_CASP3_using_Other: NonActive_CASP3 => Active_CASP3
   catalyst: Active_VDR
120. Regulation_of_CASP3_on_BCL2_using_Proteolytic Processing (degradation): NonActive_BCL2 => Active_BCL2
   inhibitor: Active_CASP3
121. Regulation_of_CASP3_on_CASP6_using_Proteolytic Processing (degradation): NonActive_CASP6 => Active_CASP6
   catalyst: Active_CASP3
122. Regulation_of_EPO_on_EPOR_using_Physical Interaction (conformational transition): NonActive_EPOR => Active_EPOR
   catalyst: Active_EPO
123. Regulation_of_PRKCA_on_MAPK3_using_Indirect: NonActive_MAPK3 => Active_MAPK3
   catalyst: Active_PRKCA
124. Regulation_of_CASP3_on_CASP9_using_Proteolytic Processing (degradation): NonActive_CASP9 => Active_CASP9
   catalyst: Active_CASP3
125. Regulation_of_BAD_on_BCL2_using_Physical Interaction (conformational transition): NonActive_BCL2 => Active_BCL2
   inhibitor: Active_BAD
126. Regulation_of_BCL2_on_BAX_using_Other: NonActive_BAX => Active_BAX
   inhibitor: Active_BCL2
127. Regulation_of_BCL2L1_on_BAX_using_Physical Interaction (conformational transition): NonActive_BAX => Active_BAX
   inhibitor: Active_BCL2L1
128. Regulation_of_MAP2K3_on_MAPK11_using_Phosphorylation (phosphorylation): NonActive_MAPK11 => Active_MAPK11
   catalyst: Active_MAP2K3
129. Regulation_of_MAP2K3_on_MAPK12_using_Phosphorylation (phosphorylation): NonActive_MAPK12 => Active_MAPK12
   catalyst: Active_MAP2K3
130. Regulation_of_MAP2K3_on_MAPK13_using_Phosphorylation (phosphorylation): NonActive_MAPK13 => Active_MAPK13
   catalyst: Active_MAP2K3
131. Regulation_of_MAP2K3_on_MAPK14_using_Phosphorylation (phosphorylation): NonActive_MAPK14 => Active_MAPK14
   catalyst: Active_MAP2K3
132. Regulation_of_MAPK8_on_EGR1_using_N/A: NonActive_EGR1 => Active_EGR1
   catalyst: Active_MAPK8
133. Regulation_of_MAPK9_on_EGR1_using_N/A: NonActive_EGR1 => Active_EGR1
   catalyst: Active_MAPK9
134. Regulation_of_MAPK10_on_EGR1_using_N/A: NonActive_EGR1 => Active_EGR1
   catalyst: Active_MAPK10
135. Regulation_of_MIR221_on_CDKN1B_using_N/A: NonActive_CDKN1B => Active_CDKN1B
   inhibitor: Active_MIR221
136. Regulation_of_MIR222_on_CDKN1B_using_N/A: NonActive_CDKN1B => Active_CDKN1B
   inhibitor: Active_MIR222
137. Regulation_of_MIR221_on_CDKN1C_using_N/A: NonActive_CDKN1C => Active_CDKN1C
   inhibitor: Active_MIR221
138. Regulation_of_MIR222_on_CDKN1C_using_N/A: NonActive_CDKN1C => Active_CDKN1C
   inhibitor: Active_MIR222
139. Regulation_of_MAP2K6_on_MAPK11_using_Phosphorylation (phosphorylation): NonActive_MAPK11 => Active_MAPK11
   catalyst: Active_MAP2K6
140. Regulation_of_MAP2K6_on_MAPK12_using_Phosphorylation (phosphorylation): NonActive_MAPK12 => Active_MAPK12
   catalyst: Active_MAP2K6
141. Regulation_of_MAP2K6_on_MAPK13_using_Phosphorylation (phosphorylation): NonActive_MAPK13 => Active_MAPK13
   catalyst: Active_MAP2K6
142. Regulation_of_MAP2K6_on_MAPK14_using_Phosphorylation (phosphorylation): NonActive_MAPK14 => Active_MAPK14
   catalyst: Active_MAP2K6
143. Regulation_of_MIR1-1_on_BDNF_using_N/A: NonActive_BDNF => Active_BDNF
   inhibitor: Active_MIR1-1
144. Regulation_of_MIR1-2_on_BDNF_using_N/A: NonActive_BDNF => Active_BDNF
   inhibitor: Active_MIR1-2
145. Regulation_of_MIR199A1_on_MET_using_N/A: NonActive_MET => Active_MET
   inhibitor: Active_MIR199A1
146. Regulation_of_MIR199A2_on_MET_using_N/A: NonActive_MET => Active_MET
   inhibitor: Active_MIR199A2
147. Regulation_of_HRAS_on_ARAF_using_N/A: NonActive_ARAF => Active_ARAF
   catalyst: Active_HRAS
148. Regulation_of_HRAS_on_BRAF_using_N/A: NonActive_BRAF => Active_BRAF
   catalyst: Active_HRAS
149. Regulation_of_HRAS_on_RAF1_using_N/A: NonActive_RAF1 => Active_RAF1
   catalyst: Active_HRAS
150. Regulation_of_CTNNB1_on_FOXO1_using_Dephosphorylation (dephosphorylation): NonActive_FOXO1 => Active_FOXO1
   catalyst: Active_CTNNB1
151. Regulation_of_CTNNB1_on_FOXO3_using_Dephosphorylation (dephosphorylation): NonActive_FOXO3 => Active_FOXO3
   catalyst: Active_CTNNB1
152. Regulation_of_CTNNB1_on_FOXO4_using_Dephosphorylation (dephosphorylation): NonActive_FOXO4 => Active_FOXO4
   catalyst: Active_CTNNB1
153. Regulation_of_MIR199A1_on_IKBKB_using_N/A: NonActive_IKBKB => Active_IKBKB
   inhibitor: Active_MIR199A1
154. Regulation_of_MIR199A2_on_IKBKB_using_N/A: NonActive_IKBKB => Active_IKBKB
   inhibitor: Active_MIR199A2
155. Regulation_of_SKP2_on_FOXO1_using_Ubiquitination (ubiquitination): NonActive_FOXO1 => Active_FOXO1
   catalyst: Active_SKP2
156. Regulation_of_SKP2_on_FOXO3_using_Ubiquitination (ubiquitination): NonActive_FOXO3 => Active_FOXO3
   catalyst: Active_SKP2
157. Regulation_of_SKP2_on_FOXO4_using_Ubiquitination (ubiquitination): NonActive_FOXO4 => Active_FOXO4
   catalyst: Active_SKP2
158. Regulation_of_MIR18A_on_CDKN1A_using_N/A: NonActive_CDKN1A => Active_CDKN1A
   inhibitor: Active_MIR18A
159. Regulation_of_MIR18B_on_CDKN1A_using_N/A: NonActive_CDKN1A => Active_CDKN1A
   inhibitor: Active_MIR18B
160. Regulation_of_MIR20B_on_CDKN1A_using_N/A: NonActive_CDKN1A => Active_CDKN1A
   inhibitor: Active_MIR20B
161. Regulation_of_MIR106A_on_CDKN1A_using_N/A: NonActive_CDKN1A => Active_CDKN1A
   inhibitor: Active_MIR106A
162. Regulation_of_MIR20A_on_CDKN1A_using_N/A: NonActive_CDKN1A => Active_CDKN1A
   inhibitor: Active_MIR20A
163. Regulation_of_MIR93_on_CDKN1A_using_N/A: NonActive_CDKN1A => Active_CDKN1A
   inhibitor: Active_MIR93
164. Regulation_of_MIR106B_on_CDKN1A_using_N/A: NonActive_CDKN1A => Active_CDKN1A
   inhibitor: Active_MIR106B
165. Regulation_of_MIR17_on_CDKN1A_using_N/A: NonActive_CDKN1A => Active_CDKN1A
   inhibitor: Active_MIR17
166. Regulation_of_AR_on_FOXO1_using_Physical Interaction (conformational transition): NonActive_FOXO1 => Active_FOXO1
   inhibitor: Active_AR
167. Regulation_of_AR_on_FOXO4_using_Physical Interaction (conformational transition): NonActive_FOXO4 => Active_FOXO4
   inhibitor: Active_AR
168. Regulation_of_NAIP_on_CASP3_using_Physical Interaction (conformational transition): NonActive_CASP3 => Active_CASP3
   inhibitor: Active_NAIP
169. Regulation_of_BIRC2_on_CASP3_using_Physical Interaction (conformational transition): NonActive_CASP3 => Active_CASP3
   inhibitor: Active_BIRC2
170. Regulation_of_BIRC3_on_CASP3_using_Physical Interaction (conformational transition): NonActive_CASP3 => Active_CASP3
   inhibitor: Active_BIRC3
171. Regulation_of_XIAP_on_CASP3_using_Physical Interaction (conformational transition): NonActive_CASP3 => Active_CASP3
   inhibitor: Active_XIAP
172. Regulation_of_BIRC5_on_CASP3_using_Physical Interaction (conformational transition): NonActive_CASP3 => Active_CASP3
   inhibitor: Active_BIRC5
173. Regulation_of_BIRC6_on_CASP3_using_Physical Interaction (conformational transition): NonActive_CASP3 => Active_CASP3
   inhibitor: Active_BIRC6
174. Regulation_of_BIRC7_on_CASP3_using_Physical Interaction (conformational transition): NonActive_CASP3 => Active_CASP3
   inhibitor: Active_BIRC7
175. Regulation_of_BIRC8_on_CASP3_using_Physical Interaction (conformational transition): NonActive_CASP3 => Active_CASP3
   inhibitor: Active_BIRC8
176. Regulation_of_MAPK8_on_ATF2_using_Phosphorylation (phosphorylation): NonActive_ATF2 => Active_ATF2
   catalyst: Active_MAPK8
177. Regulation_of_MAPK9_on_ATF2_using_Phosphorylation (phosphorylation): NonActive_ATF2 => Active_ATF2
   catalyst: Active_MAPK9
178. Regulation_of_MAPK10_on_ATF2_using_Phosphorylation (phosphorylation): NonActive_ATF2 => Active_ATF2
   catalyst: Active_MAPK10
179. Regulation_of_CASP3_on_BCL2L1_using_Proteolytic Processing (degradation): NonActive_BCL2L1 => Active_BCL2L1
   inhibitor: Active_CASP3
180. Regulation_of_CASP6_on_BCL2L1_using_Proteolytic Processing (degradation): NonActive_BCL2L1 => Active_BCL2L1
   inhibitor: Active_CASP6
181. Regulation_of_CASP7_on_BCL2L1_using_Proteolytic Processing (degradation): NonActive_BCL2L1 => Active_BCL2L1
   inhibitor: Active_CASP7
182. Regulation_of_MIR18A_on_STAT3_using_N/A: NonActive_STAT3 => Active_STAT3
   inhibitor: Active_MIR18A
183. Regulation_of_MIR18B_on_STAT3_using_N/A: NonActive_STAT3 => Active_STAT3
   inhibitor: Active_MIR18B
184. Regulation_of_MIR20B_on_STAT3_using_N/A: NonActive_STAT3 => Active_STAT3
   inhibitor: Active_MIR20B
185. Regulation_of_MIR106A_on_STAT3_using_N/A: NonActive_STAT3 => Active_STAT3
   inhibitor: Active_MIR106A
186. Regulation_of_MIR20A_on_STAT3_using_N/A: NonActive_STAT3 => Active_STAT3
   inhibitor: Active_MIR20A
187. Regulation_of_MIR93_on_STAT3_using_N/A: NonActive_STAT3 => Active_STAT3
   inhibitor: Active_MIR93
188. Regulation_of_MIR106B_on_STAT3_using_N/A: NonActive_STAT3 => Active_STAT3
   inhibitor: Active_MIR106B
189. Regulation_of_MIR17_on_STAT3_using_N/A: NonActive_STAT3 => Active_STAT3
   inhibitor: Active_MIR17
190. Regulation_of_CASP3_on_BAD_using_Proteolytic Processing (degradation): NonActive_BAD => Active_BAD
   catalyst: Active_CASP3
191. Regulation_of_CASP6_on_BAD_using_Proteolytic Processing (degradation): NonActive_BAD => Active_BAD
   catalyst: Active_CASP6
192. Regulation_of_CASP7_on_BAD_using_Proteolytic Processing (degradation): NonActive_BAD => Active_BAD
   catalyst: Active_CASP7
193. Regulation_of_MAPK8_on_JUN_using_Phosphorylation (phosphorylation): NonActive_JUN => Active_JUN
   catalyst: Active_MAPK8
194. Regulation_of_MAPK9_on_JUN_using_Phosphorylation (phosphorylation): NonActive_JUN => Active_JUN
   catalyst: Active_MAPK9
195. Regulation_of_MAPK10_on_JUN_using_Phosphorylation (phosphorylation): NonActive_JUN => Active_JUN
   catalyst: Active_MAPK10
196. Regulation_of_MIR101-1_on_MCL1_using_N/A: NonActive_MCL1 => Active_MCL1
   inhibitor: Active_MIR101-1
197. Regulation_of_MIR101-2_on_MCL1_using_N/A: NonActive_MCL1 => Active_MCL1
   inhibitor: Active_MIR101-2
198. Regulation_of_MAPK11_on_ATF2_using_Phosphorylation (phosphorylation): NonActive_ATF2 => Active_ATF2
   catalyst: Active_MAPK11
199. Regulation_of_MAPK12_on_ATF2_using_Phosphorylation (phosphorylation): NonActive_ATF2 => Active_ATF2
   catalyst: Active_MAPK12
200. Regulation_of_MAPK13_on_ATF2_using_Phosphorylation (phosphorylation): NonActive_ATF2 => Active_ATF2
   catalyst: Active_MAPK13
201. Regulation_of_MAPK14_on_ATF2_using_Phosphorylation (phosphorylation): NonActive_ATF2 => Active_ATF2
   catalyst: Active_MAPK14
202. Regulation_of_ARAF_on_MAP2K1_using_Phosphorylation (phosphorylation): NonActive_MAP2K1 => Active_MAP2K1
   catalyst: Active_ARAF
203. Regulation_of_ARAF_on_MAP2K2_using_Phosphorylation (phosphorylation): NonActive_MAP2K2 => Active_MAP2K2
   catalyst: Active_ARAF
204. Regulation_of_BRAF_on_MAP2K1_using_Phosphorylation (phosphorylation): NonActive_MAP2K1 => Active_MAP2K1
   catalyst: Active_BRAF
205. Regulation_of_BRAF_on_MAP2K2_using_Phosphorylation (phosphorylation): NonActive_MAP2K2 => Active_MAP2K2
   catalyst: Active_BRAF
206. Regulation_of_RAF1_on_MAP2K1_using_Phosphorylation (phosphorylation): NonActive_MAP2K1 => Active_MAP2K1
   catalyst: Active_RAF1
207. Regulation_of_RAF1_on_MAP2K2_using_Phosphorylation (phosphorylation): NonActive_MAP2K2 => Active_MAP2K2
   catalyst: Active_RAF1
208. Regulation_of_MAPK8_on_FOXO1_using_Phosphorylation (phosphorylation): NonActive_FOXO1 => Active_FOXO1
   catalyst: Active_MAPK8
209. Regulation_of_MAPK8_on_FOXO3_using_Phosphorylation (phosphorylation): NonActive_FOXO3 => Active_FOXO3
   catalyst: Active_MAPK8
210. Regulation_of_MAPK8_on_FOXO4_using_Phosphorylation (phosphorylation): NonActive_FOXO4 => Active_FOXO4
   catalyst: Active_MAPK8
211. Regulation_of_MAPK9_on_FOXO1_using_Phosphorylation (phosphorylation): NonActive_FOXO1 => Active_FOXO1
   catalyst: Active_MAPK9
212. Regulation_of_MAPK9_on_FOXO3_using_Phosphorylation (phosphorylation): NonActive_FOXO3 => Active_FOXO3
   catalyst: Active_MAPK9
213. Regulation_of_MAPK9_on_FOXO4_using_Phosphorylation (phosphorylation): NonActive_FOXO4 => Active_FOXO4
   catalyst: Active_MAPK9
214. Regulation_of_MAPK10_on_FOXO1_using_Phosphorylation (phosphorylation): NonActive_FOXO1 => Active_FOXO1
   catalyst: Active_MAPK10
215. Regulation_of_MAPK10_on_FOXO3_using_Phosphorylation (phosphorylation): NonActive_FOXO3 => Active_FOXO3
   catalyst: Active_MAPK10
216. Regulation_of_MAPK10_on_FOXO4_using_Phosphorylation (phosphorylation): NonActive_FOXO4 => Active_FOXO4
   catalyst: Active_MAPK10
217. Regulation_of_FGF6_on_FGFR1_using_Physical Interaction (conformational transition): NonActive_FGFR1 => Active_FGFR1
   catalyst: Active_FGF6
218. Regulation_of_FGF6_on_FGFR4_using_Physical Interaction (conformational transition): NonActive_FGFR4 => Active_FGFR4
   catalyst: Active_FGF6
219. Regulation_of_FGF6_on_FGFR2_using_Physical Interaction (conformational transition): NonActive_FGFR2 => Active_FGFR2
   catalyst: Active_FGF6
220. Regulation_of_FGF6_on_FGFR3_using_Physical Interaction (conformational transition): NonActive_FGFR3 => Active_FGFR3
   catalyst: Active_FGF6
221. Regulation_of_FGF3_on_FGFR1_using_Physical Interaction (conformational transition): NonActive_FGFR1 => Active_FGFR1
   catalyst: Active_FGF3
222. Regulation_of_FGF3_on_FGFR4_using_Physical Interaction (conformational transition): NonActive_FGFR4 => Active_FGFR4
   catalyst: Active_FGF3
223. Regulation_of_FGF3_on_FGFR2_using_Physical Interaction (conformational transition): NonActive_FGFR2 => Active_FGFR2
   catalyst: Active_FGF3
224. Regulation_of_FGF3_on_FGFR3_using_Physical Interaction (conformational transition): NonActive_FGFR3 => Active_FGFR3
   catalyst: Active_FGF3
225. Regulation_of_FGF5_on_FGFR1_using_Physical Interaction (conformational transition): NonActive_FGFR1 => Active_FGFR1
   catalyst: Active_FGF5
226. Regulation_of_FGF5_on_FGFR4_using_Physical Interaction (conformational transition): NonActive_FGFR4 => Active_FGFR4
   catalyst: Active_FGF5
227. Regulation_of_FGF5_on_FGFR2_using_Physical Interaction (conformational transition): NonActive_FGFR2 => Active_FGFR2
   catalyst: Active_FGF5